Reaction: L-alanine (MNXM1105732) + L-histidine (MNXM1107769) + L-lysine (MNXM1364268) = Histidyl-Lysyl-Alanine (MNXM744743) + 2 H2O (WATER)
Mass and charge balanced.

The same reaction in each source database:
- BiGG: L-Alanine + L-Histidine + L-Lysine = 2 H2O H2O + Histidyl-Lysyl-Alanine
- VMH: 2 Water + Histidyl-Lysyl-Alanine => L-alanine + L-lysine + L-histidine

Names: Metabolism (Formation/Degradation) of HisLysAla

Source identifiers: BiGG HISLYSALAr, VMH HISLYSALAr
MetaNetX MNXR158205
